Kinetic measurements of one enzymatic reaction (part 3 of 3)
Rattus norvegicus: glucokinase (EC 2.7.1.2), Gck (P17712). Source: Overexpression of either liver type or pancreatic beta cell type glucokinase via recombinant adenovirus enhances glucose oxidation in isolated rat hepatocytes (PMID 8804424).
  forward direction; tissue hepatocyte; specific enz. activity 4.3e-07 ± 5.667e-08 mol s^-1 g^-1, concentration(D-Glucose) 0.0005 to 0.1 M
  forward direction; tissue hepatocyte; concentration(D-Glucose) 0.0005 to 0.1 M, specific enz. activity 4.5e-07 ± 6.167e-08 mol s^-1 g^-1
  forward direction; tissue hepatocyte; specific enz. activity 9.433e-06 ± 8.5e-07 mol s^-1 g^-1, concentration(D-Glucose) 0.0005 to 0.1 M
Rattus norvegicus: glucokinase (EC 2.7.1.2), Gck (P17712). Source: The physiological role of glucokinase binding and translocation in hepatocytes (PMID 9762360).
  forward direction; tissue hepatocyte; rate law Hill Cooperativity; pH 7.5; Hill coefficient(D-Glucose 6-phosphate) 1.5, concentration(D-Glucose 6-phosphate) 0 to 0.1 M, S_half(D-Glucose 6-phosphate) 0.0075 to 0.009 M, concentration(ATP) 0.003 M, Vmax 2.5e-07 to 3.333e-07 katal g^-1
  forward direction; tissue hepatocyte; rate law Hill Cooperativity; recombinant; pH 7.5, 37 °C; concentration(unknown compound) 0 to 1e-06 katal g^-1, Vmax 4.167e-09 mol s^-1 g^-1, concentration(D-Glucose 6-phosphate) 0.005 M, S_half(unknown compound) 4.333e-07 katal g^-1, Hill coefficient(unknown compound) 2.4
  forward direction; tissue hepatocyte; rate law Hill Cooperativity; recombinant; pH 7.5, 37 °C; S_half(unknown compound) 3.283e-07 katal g^-1, Hill coefficient(unknown compound) 2.6, concentration(D-Glucose 6-phosphate) 0.01 M, concentration(unknown compound) 0 to 1e-06 katal g^-1, Vmax 6.944e-09 mol s^-1 g^-1
  forward direction; tissue hepatocyte; rate law Hill Cooperativity; recombinant; pH 7.5, 37 °C; concentration(D-Glucose 6-phosphate) 0.01 M, Vmax 6.944e-09 mol s^-1 g^-1, concentration(unknown compound) 0 to 6.667e-07 katal g^-1, S_half(unknown compound) 1.467e-07 katal g^-1, Hill coefficient(unknown compound) 1.7
  forward direction; tissue hepatocyte; rate law Hill Cooperativity; recombinant; pH 7.5, 37 °C; Hill coefficient(unknown compound) 1.3, S_half(unknown compound) 2.5e-07 katal g^-1, concentration(unknown compound) 0 to 6.667e-07 katal g^-1, concentration(D-Glucose 6-phosphate) 0.005 M, Vmax 4.167e-09 mol s^-1 g^-1
  forward direction; tissue hepatocyte; rate law Hill Cooperativity; pH 7.5, 37 °C; Hill coefficient(D-Glucose 6-phosphate) 1.8 to 1.9, concentration(D-Glucose 6-phosphate) 0 to 0.035 M, Vmax 6.944e-08 mol s^-1 g^-1, S_half(D-Glucose 6-phosphate) 0.017 to 0.02 M
  forward direction; tissue hepatocyte; activated by Sorbitol; rate law Hill Cooperativity; pH 7.5, 37 °C; Vmax 6.944e-08 mol s^-1 g^-1, concentration(D-Glucose 6-phosphate) 0 to 0.035 M, concentration(Sorbitol) 5e-05 M, S_half(D-Glucose 6-phosphate) 0.0111 M, Hill coefficient(D-Glucose 6-phosphate) 1.6
Rattus norvegicus: glucokinase (EC 2.7.1.2), Gck (P17712). Source: Kinetics of Rat Liver Glucokinase (PMID 999645).
  forward direction; tissue liver; pH 8, 30 °C; concentration(ATP) 0.000125 to 0.005 M, Km(D-Glucose) 0.005 M, concentration(D-Glucose) 0.0001 to 0.1 M, specific enz. activity 1.283e-06 katal l^-1
  forward direction; tissue liver; pH 8, 30 °C; concentration(ATP) 0 to 0.005 M, specific enz. activity 1.283e-06 katal l^-1, Hill coefficient(ATP) 1 to 1.5
  forward direction; tissue liver; pH 8, 30 °C; concentration(D-Glucose) 0.001 to 0.05 M, concentration(ATP) 0 to 0.01 M, specific enz. activity 1.283e-06 katal l^-1, Km(ATP) 0.00055 M
Saccharomyces cerevisiae: hexokinase (EC 2.7.1.1).
  forward direction; rate law Michaelis-Menten; pH 7.9; Km(D-Glucose) 0.00018 ± 0.0001 M, concentration(D-Glucose) 0.000125 to 0.1 M, concentration(Magnesium chloride) 0.033 M, concentration(ATP) 0.001 M
  forward direction; rate law Michaelis-Menten; pH 7.9; concentration(ATP) 0.001 M, concentration(D-Glucose) 0.02 M, concentration(Magnesium chloride) 0 to 0.033 M, Km(Magnesium chloride) 0.0022 ± 0.00042 M
Saccharomyces cerevisiae: hexokinase (EC 2.7.1.1). Source: The effect of the sesquiterpene lactones from Geigeria on glycolytic enzymes (PMID 2936349).
  forward direction; inhibited by Geigerinin
Saccharomyces cerevisiae: hexokinase (EC 2.7.1.1), HXK1 (P04806).
  forward direction; inhibited by Trehalose 6-phosphate; rate law Inhibition; Km(ADP) 0.00023 M, Ki(Trehalose 6-phosphate) 0.0002 M, concentration(Trehalose 6-phosphate) 2e-05 M, concentration(D-Glucose 6-phosphate) 0.0007725 M, concentration(D-Glucose) 0.00628 M, concentration(unknown compound) 1.678e-05 M, kcat 10.2 s^-1, Keq 2000, Km(D-Glucose 6-phosphate) 0.03 M, concentration(ADP) 0.00129 M, Km(ATP) 0.000293 M, concentration(ATP) 0.00429 M, Km(D-Glucose) 0.00015 M
Saccharomyces cerevisiae: hexokinase (EC 2.7.1.1), HXK1 (P04806). Source: Calorimetric determination of thermodynamic parameters of reaction reveals different enthalpic compensations of the yeast hexokinase isozymes (PMID 12611889).
  forward direction; rate law Michaelis-Menten; pH 7.6, 25 °C; concentration(D-Glucose) 0.01 M, Km(ATP) 0.000155 M, Vmax 8.334e-07 katal l^-1, concentration(ATP) 5e-05 to 0.0002 M
Saccharomyces cerevisiae: hexokinase (EC 2.7.1.1), HXK1 (P04806). Source: A model of yeast glycolysis based on a consistent kinetic characterisation of all its enzymes (PMID 23831062).
  forward direction; rate law Michaelis-Menten; recombinant; pH 6.5, 30 °C; concentration(ATP) 0.002 M, kcat 10.2 s^-1, Km(D-Glucose) 0.00015 M, concentration(D-Glucose) 0 to 0.02 M
  forward direction; rate law Michaelis-Menten; recombinant; pH 6.5, 30 °C; concentration(ATP) 0 to 0.0025 M, concentration(D-Glucose) 0.02 M, Km(ATP) 0.000293 M
Saccharomyces cerevisiae: hexokinase (EC 2.7.1.1), HXK2 (P04807).
  forward direction; inhibited by Trehalose 6-phosphate; rate law Inhibition; Km(ATP) 0.000195 M, concentration(ATP) 0.00429 M, concentration(Trehalose 6-phosphate) 2e-05 M, Keq 2000, concentration(unknown compound) 6.133e-05 M, concentration(ADP) 0.00129 M, concentration(D-Glucose) 0.00628 M, Km(ADP) 0.00023 M, Ki(Trehalose 6-phosphate) 4e-05 M, Km(D-Glucose) 0.0002 M, kcat 63.1 s^-1, concentration(D-Glucose 6-phosphate) 0.0007725 M, Km(D-Glucose 6-phosphate) 0.03 M
Saccharomyces cerevisiae: hexokinase (EC 2.7.1.1), HXK2 (P04807). Source: Calorimetric determination of thermodynamic parameters of reaction reveals different enthalpic compensations of the yeast hexokinase isozymes (PMID 12611889).
  forward direction; rate law Michaelis-Menten; pH 7.6, 25 °C; concentration(D-Glucose) 0.01 M, Km(ATP) 0.00021 M, concentration(ATP) 5e-05 to 0.0002 M, Vmax 8.334e-07 katal l^-1
Saccharomyces cerevisiae: hexokinase (EC 2.7.1.1), HXK2 (P04807). Source: A model of yeast glycolysis based on a consistent kinetic characterisation of all its enzymes (PMID 23831062).
  forward direction; rate law Michaelis-Menten; recombinant; pH 6.5, 30 °C; concentration(D-Glucose) 0 to 0.02 M, concentration(ATP) 0.002 M, Km(D-Glucose) 0.0002 M, kcat 63.1 s^-1
  forward direction; rate law Michaelis-Menten; recombinant; pH 6.5, 30 °C; Km(ATP) 0.000195 M, concentration(ATP) 0 to 0.0025 M, concentration(D-Glucose) 0.02 M
Saccharomyces cerevisiae: hexokinase (EC 2.7.1.1), HXK2 (P04807). Source: Substrate synergism and the kinetic mechanism of yeast hexokinase (PMID 7041974).
  forward direction; cofactor Mg2+; rate law Random Bi Bi; pH 8, 25 °C; Kd(D-Glucose) 9.9e-05 ± 1.6e-05 M, Km(D-Glucose) 0.0001 M, Km(ATP) 6.3e-05 ± 4e-06 M, Vmax 1, Vmax/Km(ATP) 1, specific enz. activity 2.217e-06 to 5.55e-06 katal l^-1
  reverse direction; cofactor Mg2+; rate law Random Bi Bi; pH 7.5, 25 °C; Kd(D-Glucose 6-phosphate) 0.021 ± 0.006 M, Km(D-Glucose 6-phosphate) 0.003 ± 0.0004 M, specific enz. activity 2.217e-06 to 5.55e-06 katal l^-1, Km(ADP) 0.00023 ± 5e-05 M, Kd(ADP) 0.0016 ± 0.0003 M, Vmax 1
  forward direction; cofactor Mg2+; rate law Noncompetitive product inhibition; pH 7.5, 25 °C; Ki(D-Glucose 6-phosphate) 0.08 ± 0.03 M, concentration(D-Glucose) 0 to 0.1 M, Ki(D-Glucose 6-phosphate) 0.2 ± 0.015 M, Vmax 2.217e-06 to 5.55e-06 katal l^-1, concentration(ATP) 0.005 M, Km(D-Glucose) 0.0001 M
  reverse direction; cofactor Mg2+; rate law Competitive product inhibition; pH 7.5, 25 °C; concentration(ADP) 0.0005 M, Ki(D-Glucose) 8.4e-05 ± 3e-06 M, Vmax 2.217e-06 to 5.55e-06 katal l^-1, Km(D-Glucose 6-phosphate) 0.003 ± 0.0004 M
  reverse direction; cofactor Mg2+; rate law Noncompetitive product inhibition; pH 7.5, 25 °C; Ki(D-Glucose) 0.0002 ± 2e-05 M, Vmax 2.217e-06 to 5.55e-06 katal l^-1, Km(ADP) 0.00023 ± 5e-05 M, Ki(D-Glucose) 0.00013 ± 1e-05 M, concentration(D-Glucose 6-phosphate) 0.005 M
  reverse direction; inhibited by alpha,beta-Methylene ADP; cofactor Mg2+; rate law Competitive inhibition; pH 7, 25 °C; Vmax 2.217e-06 to 5.55e-06 katal l^-1, concentration(D-Glucose 6-phosphate) 0.02 M, Ki(alpha,beta-Methylene ADP) 0.0041 ± 0.0011 M
  reverse direction; inhibited by alpha,beta-Methylene ADP; cofactor Mg2+; rate law Uncompetitive inhibition; pH 7, 25 °C; concentration(ADP) 0.0001 M, Vmax 2.217e-06 to 5.55e-06 katal l^-1, Ki(alpha,beta-Methylene ADP) 0.0054 ± 0.0002 M
Saccharomyces cerevisiae: hexokinase (EC 2.7.1.1), HXK2 (P04807), HXK1 (P04806). Source: Activity of a second Trypanosoma brucei hexokinase is controlled by an 18-amino-acid C-terminal tail (PMID 17028241).
  forward direction; cofactor Magnesium chloride; rate law Michaelis-Menten; pH 7.9; concentration(Magnesium chloride) 0.033 M, concentration(ATP) 5e-05 to 0.05 M, Km(ATP) 0.00025 ± 4e-05 M, concentration(D-Glucose) 0.02 M
Saccharomyces cerevisiae: glucokinase (EC 2.7.1.2).
  forward direction; concentration(D-Glucose 6-phosphate) 0.0007725 M, Keq 2000, concentration(D-Glucose) 0.00628 M, Km(ATP) 0.000865 M, kcat 0.0721 s^-1, concentration(unknown compound) 4.509e-05 M, Km(D-Glucose 6-phosphate) 0.03 M, Km(ADP) 0.00023 M, Km(D-Glucose) 1.06e-05 M, concentration(ADP) 0.00129 M, concentration(ATP) 0.00429 M
Saccharomyces cerevisiae: glucokinase (EC 2.7.1.2), GLK1 (P17709). Source: A model of yeast glycolysis based on a consistent kinetic characterisation of all its enzymes (PMID 23831062).
  forward direction; rate law Michaelis-Menten; recombinant; pH 6.5, 30 °C; concentration(D-Glucose) 0 to 0.02 M, Km(D-Glucose) 1.06e-05 M, kcat 0.0721 s^-1, concentration(ATP) 0.002 M
  forward direction; rate law Michaelis-Menten; recombinant; pH 6.5, 30 °C; concentration(ATP) 0 to 0.0025 M, Km(ATP) 0.000865 M, concentration(D-Glucose) 0.02 M
Saccharum officinarum: glucokinase (EC 2.7.1.2). Source: Analysis of sucrose accumulation in the sugar cane culm on the basis of in vitro kinetic data (PMID 11513743).
  forward direction; tissue stem; rate law Irreversible random Bi; Km(ATP) 0.00025 M, concentration(D-Glucose 6-phosphate) 0.001 M, Vmax 3.283e-06 M s^-1, Ki(D-Fructose 6-phosphate) 0.01 M, Km(D-Fructose) 0.01 M, Ki(D-Glucose 6-phosphate) 0.0001 M, concentration(ATP) 0.001 M, volume 1 l, Km(D-Glucose) 7e-05 M, concentration(D-Glucose) 0.001 M, concentration(D-Fructose) 0.001 M
Salmo salar: hexokinase (EC 2.7.1.1). Source: A glucokinase-like-enzyme in the liver of Atlantic salmon (Salmo salar) (PMID 8759298).
  forward direction; tissue liver
Salmo salar: glucokinase (EC 2.7.1.2).
  forward direction; rate law Hill Cooperativity; pH 8, 30 °C; Hill coefficient(D-Glucose) 1.73 to 1.81, concentration(ATP) 0.007 M, concentration(D-Glucose) 0 to 0.1 M, S_half(D-Glucose) 0.0252 to 0.0268 M
  forward direction; rate law Competitive inhibition; pH 8, 30 °C; concentration(ATP) 0.007 M, Ki(N-Acetyl-D-glucosamine) 0.00028 M, concentration(N-Acetyl-D-glucosamine) 0 to 0.004 M, concentration(D-Glucose) 0.02 to 0.1 M
Salmo salar: glucokinase (EC 2.7.1.2). Source: A glucokinase-like-enzyme in the liver of Atlantic salmon (Salmo salar) (PMID 8759298).
  forward direction; tissue liver
  forward direction; tissue liver; inhibited by N-Acetyl-D-glucosamine
Schizosaccharomyces pombe: hexokinase (EC 2.7.1.1), hxk2 (P50521). Source: Schizosaccharomyces pombe possesses an unusual and a conventional hexokinase: biochemical and molecular characterization of both hexokinases (PMID 8549830).
  forward direction; recombinant; concentration(ATP) 0.001 M, Km(D-Glucose) 0.00016 M
Solanum chacoense: hexokinase (EC 2.7.1.1).
  forward direction; rate law Michaelis-Menten; recombinant; pH 8, 30 °C; concentration(D-Glucose) 0 to 0.005 M, kcat/Km(D-Glucose) 2.18e+05 M^-1 s^-1, Km(D-Glucose) 2.3e-05 ± 3e-06 M, concentration(ATP) 0.001 M, kcat 5.01 ± 0.75 s^-1
  forward direction; rate law Michaelis-Menten; recombinant; pH 8, 30 °C; kcat 3.5 ± 0.37 s^-1, kcat/Km(ATP) 5.7e+04 M^-1 s^-1, Km(ATP) 6.1e-05 ± 1e-05 M, concentration(ATP) 0 to 0.001 M, concentration(D-Glucose) 0.005 M
Solanum tuberosum: hexokinase (EC 2.7.1.1), HXK1 (O64390). Source: Antisense repression of hexokinase 1 leads to an overaccumulation of starch in leaves of transgenic potato plants but not to significant changes in tuber carbohydrate metabolism (PMID 10482667).
  forward direction; rate law Michaelis-Menten; recombinant; pH 8; Vmax 5.817e-06 mol s^-1 g^-1, Km(D-Glucose) 3.3e-05 M, concentration(ATP) 0.0025 M
  forward direction; rate law Michaelis-Menten; recombinant; pH 8; Km(ATP) 0.000103 M, Vmax 6e-06 mol s^-1 g^-1
Streptococcus pyogenes: glucokinase (EC 2.7.1.2).
  forward direction; rate law Michaelis-Menten; pH 8, 30 °C; Vmax 0.004167 mol s^-1 g^-1, Km(D-Glucose) 0.00109 M, concentration(D-Glucose) 0 to 0.0015 M
  forward direction; rate law Competitive inhibition; pH 8, 30 °C; concentration(D-Glucose) 0.125 to 10 M, concentration(N-Acetyl-D-glucosamine) 0.75 M, Ki(N-Acetyl-D-glucosamine) 0.0009 M
Sulfolobus tokodaii: hexokinase (EC 2.7.1.1), ST2354 (Q96Y14). Source: Identification and characterization of an ATP-dependent hexokinase with broad substrate specificity from the hyperthermophilic archaeon Sulfolobus tokodaii (PMID 16484213).
  forward direction; rate law Michaelis-Menten; recombinant; pH 7.5, 50 °C; kcat/Km(D-Glucose) 7.17e+05 M^-1 s^-1, concentration(ATP) 0.002 M, Vmax 0.001117 ± 2.5e-05 mol s^-1 g^-1, Km(D-Glucose) 5e-05 ± 5e-06 M, concentration(D-Glucose) 1.5e-05 to 0.001 M
  forward direction; rate law Michaelis-Menten; recombinant; pH 7.5, 50 °C; Vmax 0.0009667 ± 1.833e-05 mol s^-1 g^-1, concentration(D-Glucose) 0.005 M, kcat/Km(ATP) 2.59e+05 M^-1 s^-1, Km(ATP) 0.00012 ± 7e-06 M
  forward direction; rate law Competitive product inhibition; recombinant; pH 7.5, 50 °C; Km(ATP) 0.00012 ± 7e-06 M, concentration(D-Glucose) 0.005 M, concentration(ATP) 0.0001 to 0.001 M, Vmax 0.0009667 ± 1.833e-05 mol s^-1 g^-1, kcat/Km(ATP) 2.59e+05 M^-1 s^-1, Ki(ADP) 1.8e-05 M
Sus scrofa: hexokinase (EC 2.7.1.1).
  forward direction; rate law Hill Cooperativity; pH 8.1, 30 °C; concentration(D-Glucose) 0 to 0.1 M, Hill coefficient(D-Glucose) 0.4, concentration(ATP) 0.005 M, Vmax 2.867e-10 katal, S_half(D-Glucose) 0.000147 M
  forward direction; rate law Michaelis-Menten; pH 8.1, 30 °C; concentration(ATP) 0.005 M, concentration(D-Glucose) 0.0003 M, Km(ATP) 0.0003 M, Vmax 2.867e-10 katal
  forward direction; rate law Michaelis-Menten; pH 8.1, 30 °C; Vmax 9e-09 katal, concentration(ATP) 0.005 M, concentration(D-Glucose) 0.0003 M, Km(ATP) 0.0005 M
  forward direction; rate law Hill Cooperativity; pH 8.1, 30 °C; Hill coefficient(D-Glucose) 1.5, S_half(D-Glucose) 1.44e-05 M, concentration(D-Glucose) 0 to 0.0003 M, concentration(ATP) 0.005 M, Vmax 9e-09 katal
Sus scrofa: hexokinase (EC 2.7.1.1). Source: Pig red blood cell hexokinase: regulatory characteristics and possible physiological role (PMID 6605723).
  forward direction; tissue erythrocyte; rate law Competitive product inhibition; pH 7.2, 20 °C; Ki(D-Glucose) 0.00012 M, concentration(D-Glucose) 1.1e-05 M, concentration(D-Glucose) 0.00025 M, concentration(ATP) 0.005 M
  forward direction; tissue erythrocyte; inhibited by Fructose 6-phosphate; rate law Competitive inhibition; pH 7.2, 20 °C; concentration(D-Glucose 6-phosphate) 0.00025 M, concentration(ATP) 0.005 M, concentration(Fructose 6-phosphate) 4.5e-06 M, Ki(Fructose 6-phosphate) 0.0005 M
  forward direction; tissue erythrocyte; inhibited by Fructose 1,6-bisphosphate; rate law Competitive inhibition; pH 7.2, 20 °C; concentration(D-Glucose 6-phosphate) 0.00025 M, Ki(Fructose 1,6-bisphosphate) 0.0025 M, concentration(ATP) 0.005 M, concentration(Fructose 1,6-bisphosphate) 1.9e-06 M
  forward direction; tissue erythrocyte; inhibited by Glycerone phosphate; rate law Competitive inhibition; pH 7.2, 20 °C; concentration(Glycerone phosphate) 1.1e-06 M, concentration(ATP) 0.005 M, concentration(D-Glucose 6-phosphate) 0.00025 M, Ki(Glycerone phosphate) 0.0025 M
  forward direction; tissue erythrocyte; inhibited by 2,3-Bisphosphoglycerate; rate law Competitive inhibition; pH 7.2, 20 °C; concentration(2,3-Bisphosphoglycerate) 0.0095 M, concentration(D-Glucose 6-phosphate) 0.00025 M, concentration(ATP) 0.005 M, Ki(2,3-Bisphosphoglycerate) 0.005 M
  forward direction; tissue erythrocyte; inhibited by Glycerate 3-phosphate; rate law Competitive inhibition; pH 7.2, 20 °C; concentration(Glycerate 3-phosphate) 5.3e-05 M, concentration(D-Glucose 6-phosphate) 0.00025 M, Ki(Glycerate 3-phosphate) 0.012 M, concentration(ATP) 0.005 M
  forward direction; tissue erythrocyte; inhibited by 2-Phospho-D-glycerate; rate law Competitive inhibition; pH 7.2, 20 °C; concentration(2-Phospho-D-glycerate) 1.25e-05 M, concentration(D-Glucose 6-phosphate) 0.00025 M, concentration(ATP) 0.005 M, Ki(2-Phospho-D-glycerate) 0.013 M
  forward direction; tissue erythrocyte; inhibited by Phosphoenolpyruvate; rate law Competitive inhibition; pH 7.2, 20 °C; Ki(Phosphoenolpyruvate) 0.008 M, concentration(Phosphoenolpyruvate) 8e-06 M, concentration(ATP) 0.005 M, concentration(D-Glucose 6-phosphate) 0.00025 M
  forward direction; tissue erythrocyte; inhibited by ATP4-; rate law Competitive inhibition; pH 7.2, 20 °C; concentration(D-Glucose 6-phosphate) 0.00025 M, concentration(ATP4-) 0.00167 M, concentration(ATP) 0.005 M, Ki(ATP4-) 0.0005 M
  forward direction; tissue erythrocyte; inhibited by ADP; rate law Competitive inhibition; pH 7.2, 20 °C; concentration(D-Glucose 6-phosphate) 0.00025 M, concentration(ATP) 0.005 M, concentration(ADP) 0.0005 M, Ki(ADP) 0.0005 M
  forward direction; tissue erythrocyte; inhibited by Phosphate; rate law Competitive inhibition; pH 7.2, 20 °C; concentration(D-Glucose 6-phosphate) 0.00025 M, concentration(Phosphate) 0.0022 M, Ki(Phosphate) 0.0078 M, concentration(ATP) 0.005 M
  forward direction; tissue erythrocyte; inhibited by D-Glucose 1,6-bisphosphate; rate law Competitive inhibition; pH 7.2, 20 °C; concentration(D-Glucose 1,6-bisphosphate) 2.7e-05 M, Ki(D-Glucose 1,6-bisphosphate) 4e-05 M, concentration(D-Glucose 6-phosphate) 0.00025 M, concentration(ATP) 0.005 M
  forward direction; tissue erythrocyte; inhibited by Mg2+; rate law Competitive inhibition; pH 7.2, 20 °C; concentration(ATP) 0.005 M, concentration(D-Glucose 6-phosphate) 0.00025 M, Ki(Mg2+) 0.033 M, concentration(Mg2+) 0.00575 M
  forward direction; tissue erythrocyte; rate law Hill Cooperativity; pH 7.2, 30 °C; concentration(D-Glucose) 0 to 0.00025 M, S_half(D-Glucose) 1.5e-05 M, concentration(ATP) 0.005 M, Hill coefficient(D-Glucose) 1.55
  forward direction; tissue erythrocyte; rate law Hill Cooperativity; pH 7.2, 30 °C; Hill coefficient(ATP) 1, concentration(D-Glucose) 0.025 M, S_half(ATP) 0.0005 M, concentration(ATP) 0 to 0.005 M
Thermoproteus tenax: hexokinase (EC 2.7.1.1), hxk (Q7ZAH1). Source: The hexokinase of the hyperthermophile Thermoproteus tenax. ATP-dependent hexokinases and ADP-dependent glucokinases, teo alternatives for glucose phosphorylation in Archaea (PMID 12626506).
  forward direction; rate law Michaelis-Menten; recombinant; pH 7.5, 50 °C; concentration(unknown compound) 0.01 to 0.02 mg/ml, Vmax 0.0002467 katal g^-1, concentration(ATP) 0.004 M, concentration(D-Glucose) 0.01 M, Km(D-Glucose) 5.8e-05 M
  forward direction; rate law Michaelis-Menten; recombinant; pH 7.5, 50 °C; concentration(D-Glucose) 0.01 M, concentration(unknown compound) 0.01 to 0.02 mg/ml, concentration(ATP) 0.004 M, Km(ATP) 0.00029 M
Trypanosoma brucei: hexokinase (EC 2.7.1.1).
  forward direction; rate law Michaelis-Menten; recombinant; pH 7.9; concentration(D-Glucose) 0.02 M, kcat 483.3 s^-1, concentration(ATP) 5e-05 to 0.05 M, concentration(Magnesium chloride) 0.033 M, Km(ATP) 0.00028 ± 0.0001 M
Trypanosoma brucei: hexokinase (EC 2.7.1.1), Tb10.70.5800 (Q38C41). Source: Activity of a second Trypanosoma brucei hexokinase is controlled by an 18-amino-acid C-terminal tail (PMID 17028241).
  forward direction; cofactor Magnesium chloride
  values for wildtype HK1, pH 7.9: Km(D-Glucose) 9e-05 M, Km(ATP) 0.00028 M, Km(Magnesium chloride) 0.00092 M, kcat(D-Glucose) 483.3 s^-1, kcat(ATP) 483.3 s^-1, kcat(Magnesium chloride) 483.3 s^-1
  values for mutant HK2C1 (C-terminus of HK1), pH 7.9: Km(D-Glucose) 7e-05 M, Km(ATP) 0.00044 M, Km(Magnesium chloride) 0.00058 M, kcat(D-Glucose) 516.7 s^-1, kcat(ATP) 516.7 s^-1, kcat(Magnesium chloride) 516.7 s^-1
Trypanosoma brucei: hexokinase (EC 2.7.1.1), HK (Q95PL2). Source: Activity of a second Trypanosoma brucei hexokinase is controlled by an 18-amino-acid C-terminal tail (PMID 17028241).
  forward direction; cofactor Magnesium chloride; rate law Michaelis-Menten; recombinant; pH 7.9; concentration(D-Glucose) 0.000125 to 0.1 M, concentration(Magnesium chloride) 0.033 M, concentration(ATP) 0.001 M, Km(D-Glucose) 9e-05 ± 2e-05 M, kcat 483.3 s^-1
  forward direction; inhibited by Stearate; cofactor Magnesium chloride
  forward direction; cofactor Magnesium chloride; rate law Michaelis-Menten; recombinant; pH 7.9; Km(Magnesium chloride) 0.00092 ± 0.00021 M, concentration(ATP) 0.001 M, concentration(D-Glucose) 0.02 M, concentration(Magnesium chloride) 0 to 0.033 M, kcat 483.3 s^-1
Trypanosoma cruzi: hexokinase (EC 2.7.1.1).
  forward direction; rate law Competitive inhibition; pH 7.6, 25 °C; concentration(N-Acetyl-D-glucosamine) 0.001 M, concentration(D-Glucose) 4e-05 to 0.001 M, concentration(ATP) 0.00075 M, Ki(N-Acetyl-D-glucosamine) 0.000159 M, concentration(unknown compound) 0.08 to 0.12 mg/ml
  forward direction; rate law Michaelis-Menten; pH 7.4, 37 °C; concentration(ATP) 0.005 M, concentration(D-Glucose) 0 to 0.01 M, Km(D-Glucose) 9e-05 M
  forward direction; rate law Michaelis-Menten; pH 7.4, 37 °C; concentration(D-Glucose) 0.01 M, concentration(ATP) 0 to 0.005 M, Km(ATP) 0.0004 M
  forward direction; rate law Competitive inhibition; pH 7.4, 37 °C; concentration(5-Thioglucose) 0 to 0.0015 M, concentration(D-Glucose) 0 to 0.002 M, concentration(ATP) 0.005 M, Ki(5-Thioglucose) 0.0004 M
  forward direction; rate law Competitive inhibition; pH 7.4, 37 °C; Ki(N-Acetylglucosamine) 0.0003 M, concentration(D-Glucose) 0 to 0.01 M, concentration(ATP) 0.005 M
  forward direction; rate law Competitive product inhibition; pH 7.4, 37 °C; concentration(ADP) 0 to 0.012 M, Ki(ADP) 0.0015 M, concentration(ATP) 0 to 0.005 M, concentration(D-Glucose) 0.01 M
  forward direction; rate law Noncompetitive product inhibition; pH 7.4, 37 °C; concentration(D-Glucose) 0 to 0.001 M, concentration(ATP) 0.005 M, Ki(ADP) 0.007 M, concentration(ADP) 0 to 0.004 M
  forward direction; rate law Mixed inhibition; pH 7.2; Ki((3-Bromo-phenyl)-aminomethylene-1,1-bisphosphonate) 6e-07 M, concentration((3-Bromo-phenyl)-aminomethylene-1,1-bisphosphonate) 0 to 1.6e-06 M, Km(ATP) 0.000463 M, concentration(D-Glucose) 0.002 M, Ki((3-Bromo-phenyl)-aminomethylene-1,1-bisphosphonate) 1.2e-06 M, Vmax 0.0001917 mol s^-1 g^-1
  forward direction; rate law Noncompetitive inhibition; pH 7.2; concentration((9-Ethyl-9H-3-carbazolyl)-aminomethylene-1,1-biphosphonate) 0 to 1.5e-06 M, Ki((9-Ethyl-9H-3-carbazolyl)-aminomethylene-1,1-biphosphonate) 1.7e-06 M, Km(ATP) 0.000463 M, concentration(D-Glucose) 0.002 M, Ki((9-Ethyl-9H-3-carbazolyl)-aminomethylene-1,1-biphosphonate) 1.2e-06 M, Vmax 0.0001917 mol s^-1 g^-1
  forward direction; rate law Competitive inhibition; pH 7.2; Ki((3-Bromo-phenyl)-aminomethylene-1,1-bisphosphonate) 2.6e-06 M, Km(ATP) 0.000463 M, concentration(D-Glucose) 0.002 M, concentration((3-Bromo-phenyl)-aminomethylene-1,1-bisphosphonate) 0 to 3e-06 M, Vmax 0.0001917 mol s^-1 g^-1
  forward direction; rate law Mixed inhibition; pH 7.2; Km(D-Glucose) 3e-05 M, Ki((3-Bromo-phenyl)-aminomethylene-1,1-bisphosphonate) 2.9e-06 M, Ki((3-Bromo-phenyl)-aminomethylene-1,1-bisphosphonate) 1.06e-05 M, concentration(ATP) 0.001 M, Vmax 0.0001917 mol s^-1 g^-1, concentration((3-Bromo-phenyl)-aminomethylene-1,1-bisphosphonate) 0 to 3e-06 M
  forward direction; rate law Noncompetitive inhibition; pH 7.2; concentration(D-Glucose) 0.002 M, Ki(2-(Pyridin-4-yl)-1-hydroxyethane-1,1-bisphosphonate) 1.14e-05 M, concentration(2-(Pyridin-4-yl)-1-hydroxyethane-1,1-bisphosphonate) 0 to 8e-06 M, Km(ATP) 0.000463 M, Vmax 0.0001917 mol s^-1 g^-1, Ki(2-(Pyridin-4-yl)-1-hydroxyethane-1,1-bisphosphonate) 1.05e-05 M
  forward direction; rate law Mixed inhibition; pH 7.2; concentration(2-(Pyridin-4-yl)-1-hydroxyethane-1,1-bisphosphonate) 0 to 8e-06 M, Ki(2-(Pyridin-4-yl)-1-hydroxyethane-1,1-bisphosphonate) 3.4e-06 M, Km(D-Glucose) 3e-05 M, Ki(2-(Pyridin-4-yl)-1-hydroxyethane-1,1-bisphosphonate) 4.39e-05 M, concentration(ATP) 0.001 M, Vmax 0.0001917 mol s^-1 g^-1
  forward direction; rate law Mixed inhibition; pH 7.2; Vmax 0.0001917 mol s^-1 g^-1, concentration(ATP) 0.001 M, Km(D-Glucose) 3e-05 M, Ki(Diphosphate) 0.00304 M, Ki(Diphosphate) 0.00172 M
  forward direction; rate law Michaelis-Menten; pH 7.2; Vmax 0.0001917 mol s^-1 g^-1, Km(D-Glucose) 3e-05 M
Trypanosoma cruzi: hexokinase (EC 2.7.1.1), Tc00.1047053508951.20 (Q4D3P5), Tc00.1047053510121.20 (Q4DQ27). Source: Regulation of energy metabolism in Trypanosoma (Schizotrypanum) cruzi epimastigotes. I. Hexokinase and phosphofructokinase (PMID 6235452).
  forward direction; tissue epimastigote; inhibited by 2-Deoxy-D-glucose; rate law Competitive inhibition; pH 7.6, 25 °C; concentration(2-Deoxy-D-glucose) 0.001 M, Ki(2-Deoxy-D-glucose) 0.000111 M, concentration(ATP) 0.00075 M, concentration(D-Glucose) 4e-05 to 0.001 M, concentration(unknown compound) 0.08 to 0.12 mg/ml
  forward direction; tissue epimastigote; rate law Competitive inhibition; pH 7.6, 25 °C; concentration(unknown compound) 0.08 to 0.12 mg/ml, concentration(D-Glucose) 4e-05 to 0.001 M, concentration(ATP) 0.00075 M, Ki(D-Glucose 6-phosphate) 0.00145 M
  forward direction; tissue epimastigote; inhibited by D-Fructose 6-phosphate; rate law Competitive inhibition; pH 7.6, 25 °C; Ki(D-Fructose 6-phosphate) 0.00263 M, concentration(D-Glucose) 4e-05 to 0.001 M, concentration(unknown compound) 0.08 to 0.12 mg/ml, concentration(ATP) 0.00075 M
  forward direction; tissue epimastigote; rate law Michaelis-Menten; pH 7.6, 25 °C; concentration(D-Glucose) 0.002 M, Km(ATP) 0.00018 M, concentration(unknown compound) 0.08 to 0.12 mg/ml, concentration(ATP) 2e-05 to 0.001 M
Trypanosoma cruzi: hexokinase (EC 2.7.1.1), Tc00.1047053510121.20 (Q4DQ27), Tc00.1047053508951.20 (Q4D3P5). Source: Regulation of energy metabolism in Trypanosoma (Schizotrypanum) cruzi epimastigotes. I. Hexokinase and phosphofructokinase (PMID 6235452).
  forward direction; tissue epimastigote; rate law Michaelis-Menten; pH 7.6, 25 °C; Km(D-Glucose) 4e-05 M, concentration(ATP) 0.00075 M, concentration(unknown compound) 0.08 to 0.12 mg/ml, concentration(D-Glucose) 2e-05 to 0.001 M, Vmax 7.333e-06 mol s^-1 g^-1
  forward direction; tissue epimastigote; inhibited by D-Mannose; rate law Competitive inhibition; pH 7.6, 25 °C; concentration(D-Glucose) 4e-05 to 0.001 M, concentration(ATP) 0.00075 M, concentration(D-Mannose) 0.001 M, Ki(D-Mannose) 3.6e-05 M, concentration(unknown compound) 0.08 to 0.12 mg/ml
Trypanosoma cruzi: hexokinase (EC 2.7.1.1), HK (Q8ST54). Source: Bisphosphonates as inhibitors of Trypanosoma cruzi hexokinase: kinetic and metabolic studies (PMID 17329254).
  forward direction; tissue epimastigote; inhibited by (9-Ethyl-9H-3-carbazolyl)-aminomethylene-1,1-biphosphonate; rate law Mixed inhibition; pH 7.2; concentration(D-Glucose) 0.002 M, Km(ATP) 0.000463 M, Vmax 0.0001917 mol s^-1 g^-1, concentration((9-Ethyl-9H-3-carbazolyl)-aminomethylene-1,1-biphosphonate) 0 to 2e-06 M, Ki((9-Ethyl-9H-3-carbazolyl)-aminomethylene-1,1-biphosphonate) 1.7e-06 M, Ki((9-Ethyl-9H-3-carbazolyl)-aminomethylene-1,1-biphosphonate) 2.8e-06 M
  forward direction; tissue epimastigote; inhibited by (9-Ethyl-9H-3-carbazolyl)-aminomethylene-1,1-biphosphonate; rate law Competitive inhibition; pH 7.2; concentration((9-Ethyl-9H-3-carbazolyl)-aminomethylene-1,1-biphosphonate) 0 to 2e-06 M, Km(D-Glucose) 3e-05 M, Ki((9-Ethyl-9H-3-carbazolyl)-aminomethylene-1,1-biphosphonate) 5e-07 M, Vmax 0.0001917 mol s^-1 g^-1, concentration(ATP) 0.001 M
  forward direction; tissue epimastigote; inhibited by (3-Bromo-phenyl)-aminomethylene-1,1-bisphosphonate; rate law Competitive inhibition; pH 7.2; Km(D-Glucose) 3e-05 M, concentration(ATP) 0.001 M, Vmax 0.0001917 mol s^-1 g^-1, Ki((3-Bromo-phenyl)-aminomethylene-1,1-bisphosphonate) 4e-07 M, concentration((3-Bromo-phenyl)-aminomethylene-1,1-bisphosphonate) 0 to 1.6e-06 M
  forward direction; tissue epimastigote; inhibited by 2-(Pyridin-4-yl)-1-hydroxyethane-1,1-bisphosphonate; rate law Mixed inhibition; pH 7.2; concentration(2-(Pyridin-4-yl)-1-hydroxyethane-1,1-bisphosphonate) 0 to 8e-06 M, Ki(2-(Pyridin-4-yl)-1-hydroxyethane-1,1-bisphosphonate) 2.8e-06 M, Ki(2-(Pyridin-4-yl)-1-hydroxyethane-1,1-bisphosphonate) 4.3e-06 M, Km(ATP) 0.000463 M, concentration(D-Glucose) 0.002 M, Vmax 0.0001917 mol s^-1 g^-1
  forward direction; tissue epimastigote; inhibited by 2-(Pyridin-4-yl)-1-hydroxyethane-1,1-bisphosphonate; rate law Noncompetitive inhibition; pH 7.2; concentration(2-(Pyridin-4-yl)-1-hydroxyethane-1,1-bisphosphonate) 0 to 8e-06 M, concentration(ATP) 0.001 M, Ki(2-(Pyridin-4-yl)-1-hydroxyethane-1,1-bisphosphonate) 3.3e-06 M, Ki(2-(Pyridin-4-yl)-1-hydroxyethane-1,1-bisphosphonate) 6e-06 M, Vmax 0.0001917 mol s^-1 g^-1, Km(D-Glucose) 3e-05 M
  forward direction; tissue epimastigote; inhibited by (9-Ethyl-9H-3-carbazolyl)-aminomethylene-1,1-biphosphonate; rate law Noncompetitive inhibition; pH 7.2; Ki((9-Ethyl-9H-3-carbazolyl)-aminomethylene-1,1-biphosphonate) 2.4e-06 M, Km(D-Glucose) 3e-05 M, concentration(ATP) 0.001 M, Vmax 0.0001917 mol s^-1 g^-1, Ki((9-Ethyl-9H-3-carbazolyl)-aminomethylene-1,1-biphosphonate) 4.3e-06 M, concentration((9-Ethyl-9H-3-carbazolyl)-aminomethylene-1,1-biphosphonate) 0 to 1.5e-06 M
  forward direction; tissue epimastigote; inhibited by Diphosphate; rate law Noncompetitive inhibition; pH 7.2; Km(D-Glucose) 0.000463 M, Ki(Diphosphate) 0.000819 M, Ki(Diphosphate) 0.000819 M, concentration(D-Glucose) 0.002 M, Vmax 0.0001917 mol s^-1 g^-1
  forward direction; tissue epimastigote; inhibited by (9-Ethyl-9H-3-carbazolyl)-aminomethylene-1,1-biphosphonate
  forward direction; tissue epimastigote; inhibited by 2-(Pyridin-4-yl)-1-hydroxyethane-1,1-bisphosphonate
  forward direction; tissue epimastigote; inhibited by (3-Bromo-phenyl)-aminomethylene-1,1-bisphosphonate
  forward direction; tissue epimastigote; rate law Michaelis-Menten; pH 7.2; Vmax 0.0001917 mol s^-1 g^-1, Km(ATP) 0.000463 M

Reaction: ATP + D-Glucose <-> ADP + D-Glucose 6-phosphate (SABIO-RK)